Organism: Homo sapiens
Modification: phosphorylation

Substrates and sites (the sources may list a subunit or partner of the modifying enzyme):
- PAK4: Ser291 [PhosphoSite, REACH; PMID 34262144]

Enzyme: CDK15
Protein name: Cyclin-dependent kinase 15